ZNF286A protein (gene ZNF286A, UniProt A8WFL9, BMDBP02336)

Organism: Bos taurus
Type: enzyme
General function: Involved in nucleic acid binding

Associated metabolites:
Zinc